An enzyme class
Reactions measured:
- N-Acetylneuraminate <-> Pyruvate + N-Acetyl-D-mannosamine
- N-Acetyl-D-neuraminate <-> Pyruvate + N-Acetyl-D-mannosamine
- N-Acetyl-L-neuraminate <-> Pyruvate + N-Acetyl-L-mannosamine

EC 4.1.3.3, N-acetylneuraminate lyase (SABIO-RK enzyme)
Other names: N-acetylneuraminate pyruvate-lyase (N-acetyl-D-mannosamine-forming); N-acetylneuraminic acid aldolase; acetylneuraminate lyase; sialic aldolase; sialic acid aldolase; sialate lyase; N-acetylneuraminic aldolase; neuraminic aldolase; N-acetylneuraminate aldolase; neuraminic acid aldolase; N-acetylneuraminic acid aldolase; neuraminate aldolase; N-acetylneuraminic lyase; N-acetylneuraminic acid lyase; NPL; NALase; NANA lyase; acetylneuraminate pyruvate-lyase; N-acetylneuraminate pyruvate-lyase
Class: Lyases > Carbon-carbon lyases > Oxo-acid-lyases